Organism: Exiguobacterium artemiae (strain DSM 17290 / CCUG 55495 / CIP 109462 / JCM 13490 / 255-15) (Exiguobacterium sibiricum)

Member: Galactokinase, gene galK (Exig_0377), UniProt B1YIH8, EC 2.7.1.6
  alpha-D-galactose + ATP = alpha-D-galactose 1-phosphate + ADP + H(+) [RHEA:13553]
  Location: Cytoplasm
  Function: Catalyzes the transfer of the gamma-phosphate of ATP to D-galactose to form alpha-D-galactose-1-phosphate (Gal-1-P).
  Evidence for the pathway: by sequence model

Pathway: galactose metabolism (carbohydrate metabolism) in Exiguobacterium artemiae (strain DSM 17290 / CCUG 55495 / CIP 109462 / JCM 13490 / 255-15) (Exiguobacterium sibiricum).
